Equation: a primary amine + S-adenosyl-L-methionine = a methylated primary amine + S-adenosyl-L-homocysteine + H(+)
Left side:
- a primary amine [primary ammonium ion]: CHEBI:65296; formula H3NR, charge 1; SMILES *[NH3+]
- S-adenosyl-L-methionine [S-adenosyl-L-methionine zwitterion]: CHEBI:59789; formula C15H23N6O5S, charge 1; SMILES C[S+](CC[C@H]([NH3+])C(=O)[O-])C[C@H]1O[C@@H](n2cnc3c(N)ncnc32)[C@H](O)[C@@H]1O
Right side:
- a methylated primary amine [methylated primary amine(1+)]: CHEBI:131823; formula CH5NR, charge 1; SMILES *[NH2+]C
- S-adenosyl-L-homocysteine [S-adenosyl-L-homocysteine zwitterion]: CHEBI:57856; formula C14H20N6O5S, charge 0; SMILES Nc1ncnc2c1ncn2[C@@H]1O[C@H](CSCC[C@H]([NH3+])C(=O)[O-])[C@@H](O)[C@H]1O
- H(+) [hydron]: CHEBI:15378; formula H, charge 1; SMILES [H+]
Reaction SMILES (left to right): *[NH3+].C[S+](CC[C@H]([NH3+])C(=O)[O-])C[C@H]1O[C@@H](N2C=NC3=C2N=CN=C3N)[C@H](O)[C@@H]1O>>*[NH2+]C.NC1=NC=NC2=C1N=CN2[C@@H]1O[C@H](CSCC[C@H]([NH3+])C(=O)[O-])[C@@H](O)[C@H]1O.[H+]
Status: approved, chemically balanced.
General form of 1 reaction(s):
- tryptamine + S-adenosyl-L-methionine = N-methyltryptamine + S-adenosyl-L-homocysteine + H(+) (RHEA:74203)

Enzymes curated in Swiss-Prot (4 proteins, 4 organisms):
- Homo sapiens (Human): INMT (O95050; experimental; PMID:10552930)
- Mus musculus (Mouse): Inmt (P40936; experimental; PMID:3350800)
- Oryctolagus cuniculus (Rabbit): INMT (O97972)
- Pongo abelii (Sumatran orangutan) (Pongo pygmaeus abelii): INMT (Q5RFR7)

Literature: PMID:3949799, PMID:3377829, PMID:10552930

Enzyme classification: EC 2.1.1.49, amine N-methyltransferase
Gene Ontology function: GO:0030748 amine N-methyltransferase activity
Cross-references: MetaCyc AMINE-N-METHYLTRANSFERASE-RXN; KEGG R02808
Rhea entry RHEA:23136.
